Pathway: coenzyme A biosynthesis
Organism: Listeria welshimeri serovar 6b (strain ATCC 35897 / DSM 20650 / CCUG 15529 / CIP 8149 / NCTC 11857 / SLCC 5334 / V8)

Class: Cofactor biosynthesis

Sub-pathway: CoA from (R)-pantothenate
Step 1 of 5: Pantothenate kinase, gene coaA (lwe0901), UniProt A0AH37, EC 2.7.1.33
  (R)-pantothenate + ATP = (R)-4'-phosphopantothenate + ADP + H(+) [RHEA:16373]
  Location: Cytoplasm
  Evidence for the pathway: by sequence model
Step 1 of 5: Type III pantothenate kinase, gene coaX (lwe0184), UniProt A0AF20, EC 2.7.1.33
  (R)-pantothenate + ATP = (R)-4'-phosphopantothenate + ADP + H(+) [RHEA:16373]
  Cofactors: NH4(+), K(+)
  Location: Cytoplasm
  Evidence for the pathway: by sequence model
Step 4 of 5: Phosphopantetheine adenylyltransferase, gene coaD (lwe2072), UniProt A0AKF8, EC 2.7.7.3
  (R)-4'-phosphopantetheine + ATP + H(+) = 3'-dephospho-CoA + diphosphate [RHEA:19801]
  Cofactors: Mg(2+)
  Location: Cytoplasm
  Evidence for the pathway: by sequence model
